Possible Homo sapiens genes, matched automatically to the figure's text: MIR17HG, CDKN1A, TCEAL1, NSG1, H3P16, RBL2, NOLC1, RAB3GAP1

Caption: Model for synergism between Rb family and miR-17∼92 in tumorigenesis. Rb family member loss leads to compensatory p21Cip1 up-regulation, which may be suppressed depending on the level of miR-17∼92. Genomic miR-17∼92 amplification in Rb/p107DKO mice leads to suppression of p21Cip1 and to bypass of cell cycle exit/arrest. High miR-17∼92 expression in some cells (e.g., human retinoblastoma cells) may allow for evasion of this compensatory pathway even without genomic alterations.
Paper: miR-17∼92 cooperates with RB pathway mutations to promote retinoblastoma. Karina Conkrite, et al. Genes Dev. 2011 Aug 15;25(16):1734-1745. PMC3165937, F6
Pathway figure: Model for synergism between Rb family and miR-17∼92 in tumorigenesis
